Reaction: NADH + acetyl-CoA + C20:1 fatty acyl-coa + H2O2 = C22:1 fatty acyl-coa + CoA + O2 + NAD(+) + H2O
Not balanced or not checked.
Compounds:
- NADH (MNXM10; chebi:57945), C21H27N7O14P2, charge -2, SMILES NC(=O)C1=CN([C@@H]2O[C@H](COP(=O)([O-])OP(=O)([O-])OC[C@H]3O[C@@H](N4C=NC5=C4N=CN=C5N)[C@H](O)[C@@H]3O)[C@@H](O)[C@H]2O)C=CC1
- acetyl-CoA (MNXM1104266; chebi:57288), C23H34N7O17P3S, charge -4, SMILES CC(=O)SCCNC(=O)CCNC(=O)[C@H](O)C(C)(C)COP(=O)([O-])OP(=O)([O-])OC[C@H]1O[C@@H](N2C=NC3=C2N=CN=C3N)[C@H](O)[C@@H]1OP(=O)([O-])[O-]
- C20:1 fatty acyl-coa (MNXM164619; biggM:c201coa)
- H2O2 (MNXM732620; chebi:16240), H2O2, charge 0, SMILES [H]OO[H]
- C22:1 fatty acyl-coa (MNXM164621; biggM:c221coa)
- CoA (MNXM727276; chebi:57287), C21H32N7O16P3S, charge -4, SMILES CC(C)(COP(=O)([O-])OP(=O)([O-])OC[C@H]1O[C@@H](N2C=NC3=C2N=CN=C3N)[C@H](O)[C@@H]1OP(=O)([O-])[O-])[C@@H](O)C(=O)NCCC(=O)NCCS
- O2 (MNXM735438; chebi:15379), O2, charge 0, SMILES O=O
- NAD(+) (MNXM8; chebi:57540), C21H26N7O14P2, charge -1, SMILES NC(=O)C1=CC=C[N+]([C@@H]2O[C@H](COP(=O)([O-])OP(=O)([O-])OC[C@H]3O[C@@H](N4C=NC5=C4N=CN=C5N)[C@H](O)[C@@H]3O)[C@@H](O)[C@H]2O)=C1
- H2O (WATER; mnx:WATER), H2O, charge 0, SMILES [H]O[H]

The same reaction in each source database:
- BiGG: Acetyl-CoA + Hydrogen peroxide + H+ + Nicotinamide adenine dinucleotide - reduced + C20:1 fatty acyl-coa = Coenzyme A + H2O H2O + Nicotinamide adenine dinucleotide + O2 O2 + C22:1 fatty acyl-coa

Names: Beta oxidation of long chain fatty acid

Source identifiers: BiGG FAOXC221201x
MetaNetX MNXR99348
